RHEA:85587: hercynine + L-cysteine = ergothioneine (thione form) + L-alanine

Left side:
- hercynine [Nα,Nα,Nα-trimethyl-L-histidine]: CHEBI:15781; formula C9H15N3O2, charge 0; SMILES C[N+](C)(C)[C@@H](Cc1c[nH]cn1)C(=O)[O-]
- L-cysteine [L-cysteine zwitterion]: CHEBI:35235; formula C3H7NO2S, charge 0; SMILES [NH3+][C@@H](CS)C(=O)[O-]
Right side:
- ergothioneine (thione form) [ergothioneine thione form]: CHEBI:82707; formula C9H15N3O2S, charge 0; SMILES C[N+](C)(C)[C@@H](Cc1c[nH]c(=S)[nH]1)C(=O)[O-]
- L-alanine [L-alanine zwitterion]: CHEBI:57972; formula C3H7NO2, charge 0; SMILES C[C@H]([NH3+])C(=O)[O-]
Reaction SMILES (left to right): C[N+](C)(C)[C@@H](CC1=CNC=N1)C(=O)[O-].[NH3+][C@@H](CS)C(=O)[O-]>>C[N+](C)(C)[C@@H](CC1=CNC(=S)N1)C(=O)[O-].C[C@H]([NH3+])C(=O)[O-]
Status: approved, chemically balanced.

Enzymes curated in Swiss-Prot (3 proteins, 3 organisms):
- Abyssobacteria bacterium (strain SURF_5): C4520_12325, Metallopterin-dependent ergothioneine synthase (A0A3A4NVY7; physiological direction left-to-right; experimental; PMID:36186560)
- Caldithrix abyssi: ENK44_09415, Metallopterin-dependent ergothioneine synthase (A0A7V4WV16; physiological direction left-to-right; experimental; PMID:36186560)
- Euryarchaeota archaeon (strain ADurb.Bin009): BWX50_00020, Metallopterin-dependent ergothioneine synthase (A0A1V6KBG7; physiological direction left-to-right; experimental; PMID:36186560)

Literature: PMID:36186560
